References for The Synthetic TP359 Peptide (TP359) Family (TC 1.D.71)

Dosunmu, E.F., A.A. Chaudhari, S. Bawage, M.K. Bakeer, D.R. Owen, S.R. Singh, V.A. Dennis, and S.R. Pillai. (2016). Novel cationic peptide TP359 down-regulates the expression of outer membrane biogenesis genes in Pseudomonas aeruginosa: a potential TP359 anti-microbial mechanism. BMC Microbiol 16: 192.